Organism: Solibacter usitatus (strain Ellin6076)

Member: Bifunctional protein GlmU, gene glmU (Acid_4364), UniProt Q01YD9, EC 2.7.7.23, 2.3.1.157
  alpha-D-glucosamine 1-phosphate + acetyl-CoA = N-acetyl-alpha-D-glucosamine 1-phosphate + CoA + H(+) [RHEA:13725]
  N-acetyl-alpha-D-glucosamine 1-phosphate + UTP + H(+) = UDP-N-acetyl-alpha-D-glucosamine + diphosphate [RHEA:13509]
  Cofactors: Mg(2+)
  Location: Cytoplasm
  Function: Catalyzes the last two sequential reactions in the de novo biosynthetic pathway for UDP-N-acetylglucosamine (UDP-GlcNAc). The C-terminal domain catalyzes the transfer of acetyl group from acetyl coenzyme A to glucosamine-1-phosphate (GlcN-1-P) to produce N-acetylglucosamine-1-phosphate (GlcNAc-1-P), which is converted into UDP-GlcNAc by the transfer of uridine 5-monophosphate (from uridine 5-triphosphate), a reaction catalyzed by the N-terminal domain.
  Evidence for the pathway: by sequence model
Member: Lipid-A-disaccharide synthase, gene lpxB (Acid_0771), UniProt Q02AZ6, EC 2.4.1.182
  a lipid X + a UDP-2-N,3-O-bis[(3R)-3-hydroxyacyl]-alpha-D-glucosamine = a lipid A disaccharide + UDP + H(+) [RHEA:67828]
  Evidence for the pathway: by sequence model

Pathway: LPS lipid A biosynthesis (bacterial outer membrane biogenesis) in Solibacter usitatus (strain Ellin6076).
